Caption: The adiponectin/peroxisome proliferator-activity receptor (PPAR)-γ pathway in vascular smooth muscle cells (VSMCs), thiazolidinediones (TZDs), synthetic ligands of PPAR-γ including roziglitazone, induce adiponectin expression. Secreated adiponectin binds AdipoR1 on the cell surface and inhibits mechanistic target of rapamycin complex 1 (mTORC1) through AMPKα2. This results in AKT2 activation and increased contractile gene expression. AMPKα2-mediated mTORC1 inhibition can increase insulin sensitivity. PPAR-γ also opposes VSMC phenotypic modulation by promoting PKG transcription and opposing prohypertensive actions of angiotensin II (AngII).
Paper: Targeting smooth muscle cell phenotypic switching in vascular disease. Raja Chakraborty, et al. JVS Vasc Sci. 2021;2:79-94. PMC8489222, F5
Pathway figure: Targeting smooth muscle cell phenotypic switching in vascular disease
